Pathway figure: Refractory period in NFKB signaling
Paper: Identification of a Ligand-induced Transient Refractory Period in Nuclear  Factor-κB  Signaling. Britney L. Moss, et al. J Biol Chem. 2008 Mar 28;283(13):8687-8698. PMC2417171, F6
Automatic matches of the figure's words to Homo sapiens gene names (unchecked): IKBKG, NFKB1, IKBKB, TNFAIP3, CHUK, NFKBIA, IL1R1, IL1B, TNFRSF1A, TNF

Caption: Refractory period in NF-κB signaling. Shown is a schematic representation of the different ligand-induced autoregulatory mechanisms that control responsiveness in the NF-κB signaling pathway.
